Nucleoli;Nucleoli rim
Organism: Homo sapiens
Source: HPA subcellular, additional location

Members (5):
- DGAT1, NIN, RPL5, UTY, ZC3H14